D-glycero-D-manno-heptose 7-phosphate biosynthesis in Shigella boydii serotype 18 (strain CDC 3083-94 / BS512)

Class: Carbohydrate biosynthesis

Sub-pathway: D-glycero-alpha-D-manno-heptose 7-phosphate and D-glycero-beta-D-manno-heptose 7-phosphate from sedoheptulose 7-phosphate
Step 1 of 1: Phosphoheptose isomerase, gene gmhA (SbBS512_E0218), UniProt B2U3R4, EC 5.3.1.28
  2 D-sedoheptulose 7-phosphate = D-glycero-alpha-D-manno-heptose 7-phosphate + D-glycero-beta-D-manno-heptose 7-phosphate [RHEA:27489]
  Cofactors: Zn(2+)
  Location: Cytoplasm
  Evidence for the pathway: by sequence model
